MNXR166841: reaction in the MetaNetX namespace

Reaction: a 1,2-diacyl-sn-glycero-3-phospho-(1'-sn-glycerol) + CoA = an acyl-CoA + 1-acyl-sn-glycero-3-phospho-(1'-sn-glycerol)
Not balanced or not checked.
Compounds:
- a 1,2-diacyl-sn-glycero-3-phospho-(1'-sn-glycerol) (MNXM1364377; chebi:64716), C8H12O10P*2, charge -1, SMILES [*]C(=O)OC[C@H](COP(=O)([O-])OC[C@@H](O)CO)OC([*])=O
- CoA (MNXM727276; chebi:57287), C21H32N7O16P3S, charge -4, SMILES CC(C)(COP(=O)([O-])OP(=O)([O-])OC[C@H]1O[C@@H](N2C=NC3=C2N=CN=C3N)[C@H](O)[C@@H]1OP(=O)([O-])[O-])[C@@H](O)C(=O)NCCC(=O)NCCS
- an acyl-CoA (MNXM729257; chebi:58342), C22H31N7O17P3S*, charge -4, SMILES [*]C(=O)SCCNC(=O)CCNC(=O)[C@H](O)C(C)(C)COP(=O)([O-])OP(=O)([O-])OC[C@H]1O[C@@H](N2C=NC3=C2N=CN=C3N)[C@H](O)[C@@H]1OP(=O)([O-])[O-]
- 1-acyl-sn-glycero-3-phospho-(1'-sn-glycerol) (MNXM97181; chebi:64840), C7H13O9P*, charge -1, SMILES [*]C(=O)OC[C@@H](O)COP(=O)([O-])OC[C@@H](O)CO

The same reaction in each source database:
- Rhea 33203: 1-acyl-sn-glycero-3-phospho-(1'-sn-glycerol) + an acyl-CoA = a 1,2-diacyl-sn-glycero-3-phospho-(1'-sn-glycerol) + CoA
